Protein lipoylation via endogenous pathway in Candida albicans (strain WO-1) (Yeast)

Class: Protein modification

Sub-pathway: protein N(6)-(lipoyl)lysine from octanoyl-[acyl-carrier-protein]
Step 2 of 2: Lipoyl synthase, mitochondrial, gene LAB5, UniProt P0CH68, EC 2.8.1.8
  [[Fe-S] cluster scaffold protein carrying a second [4Fe-4S](2+) cluster] + N(6)-octanoyl-L-lysyl-[protein] + 2 oxidized [2Fe-2S]-[ferredoxin] + 2 S-adenosyl-L-methionine + 4 H(+) = [[Fe-S] cluster scaffold protein] + N(6)-[(R)-dihydrolipoyl]-L-lysyl-[protein] + 4 Fe(3+) + 2 hydrogen sulfide + 2 5'-deoxyadenosine + 2 L-methionine + 2 reduced [2Fe-2S]-[ferredoxin] [RHEA:16585]
  Cofactors: [4Fe-4S] cluster
  Location: Mitochondrion
  Evidence for the pathway: by sequence model
